Ppm1k (MGI:MGI:2442111)
GO-CAM causal activity model. Organism: Mus musculus.

Other statements:
- Ppm1k (located in mitochondrion) [high throughput direct assay: PMID 18614015]